A compound

Properties:
* Formula: C14H20N3O5PS
* Exact mass: 373.0861
* Mol weight: 373.37

Classification:
* Pesticides > Pesticides > Fungicides > Organophosphorus fungicides

Name of this compound: Pyrazophos
KEGG compound C18761

Cross-references:
* CAS: 13457-18-6
* PubChem: 124489435
* ChEBI: 81942
